The Integral membrane Glycosyltransferase family 39 (GT39) Family (TC 9.B.142)

Transporter Classification Database family. Class 9: Incompletely Characterized Transport Systems; subclass 9.B: Putative transport proteins. Superfamily: Glycosyl/Acyl Transferase (GAT) Superfamily.

Thousands of homologues of the GT39 family are found in bacteria, archaea and eukaryotes. These integral membrane proteins function in glycosyl transfer, but some such enzymes have been shown to transport their substrates across the membrane in which they reside. See TC families 4.D.1 and 4.D.2. These proteins may be distantly related to those in family 9.B.144.